Organism: Synechococcus elongatus PCC 7942
Source: SynelCyc 26.5

Reaction steps:
1. H2O + NAD+ => 2 H+ + β-nicotinamide D-ribonucleotide + AMP (EC 3.6.1.22)
   enzyme: NAD pyrophosphatase, encoded by phoA (SYNPCC7942_1392); located in periplasm; evidence: computational, PMID 15189570
   follows step 4
2. β-nicotinamide D-ribonucleotide + H2O => ammonium + β-nicotinate D-ribonucleotide (EC 3.5.1.42)
   enzyme: NMN amidohydrolase, encoded by cinA (SYNPCC7942_0280); evidence: computational, PMID 15189570
3. H+ + ATP + β-nicotinate D-ribonucleotide => diphosphate + nicotinate adenine dinucleotide (EC 2.7.7.18)
   enzyme: probable nicotinate-nucleotide adenylyltransferase, encoded by nadD (SYNPCC7942_0106)
4. ATP + nicotinate adenine dinucleotide + L-glutamine + H2O => H+ + L-glutamate + AMP + diphosphate + NAD+ (EC 6.3.5.1)
   enzyme: NAD+ synthetase, encoded by nadE (SYNPCC7942_0105)

Genes (4): phoA, cinA, nadD, nadE

This is the pathway NAD salvage pathway II

Identifier: PWY-7761
Synonyms: PNC IV cycle
Pathway class: NAD Biosynthesis
